Organism: Arabidopsis thaliana
Source: GreenCells
Tissue: root

Published markers (11):
- ACI1 (ALC-interacting protein 1): ACI1; https://doi.org/10.1104/pp.18.01482
- AT1G14730 (Cytochrome b561/ferric reductase transmembrane protein family): CYB561C; https://doi.org/10.1104/pp.18.01482
- AT4G13600 (Carbohydrate-binding X8 domain superfamily protein): AT4G13600; https://doi.org/10.1104/pp.18.01482
- AT5G22870 (Late embryogenesis abundant (LEA) hydroxyproline-rich glycoprotein family): AT5G22870; https://doi.org/10.1104/pp.18.01482
- AT5G57130 (Clp amino terminal domain-containing protein): AT5G57130; https://doi.org/10.1104/pp.18.01482
- AT5G67460 (O-Glycosyl hydrolases family 17 protein): AT5G67460; https://doi.org/10.1104/pp.18.01482
- HCA2 (Dof-type zinc finger DNA-binding family protein): DOF5.6; https://doi.org/10.1104/pp.18.01482
- LPP2 (lipid phosphate phosphatase 2): LPP2; https://doi.org/10.1104/pp.18.01482
- NAC086 (NAC domain containing protein 86): NAC086; https://doi.org/10.1104/pp.18.01482
- SEOR1 (sieve element occlusion amino-terminus protein): SEOB; https://doi.org/10.1104/pp.18.01482
- SWEET8 (Nodulin MtN3 family protein): SWEET8; https://doi.org/10.1104/pp.18.01482

Cell type: Protophloem sieve elements, root
